MetaCyc pathway class: glyphosate degradation

ModelSEED biochemistry holds 9 reactions in this class.

Broader classes: Phosphorus Compound Metabolism; Inorganic Nutrient Metabolism; Degradation/Utilization/Assimilation

Pathways whose reactions all fall in this class (3):
- glyphosate degradation I (1 reactions)
- glyphosate degradation II (1 reactions)
- glyphosate degradation III (7 reactions)